Organism: Aromatoleum aromaticum (strain DSM 19018 / LMG 30748 / EbN1) (Azoarcus sp. (strain EbN1))

Sub-pathway: L-glutamate 5-semialdehyde from L-glutamate
Step 1 of 2: Glutamate 5-kinase, gene proB (AZOSEA04460), UniProt Q5P7Z3, EC 2.7.2.11
  L-glutamate + ATP = L-glutamyl 5-phosphate + ADP [RHEA:14877]
  Location: Cytoplasm
  Evidence for the pathway: by sequence model
Step 2 of 2: Gamma-glutamyl phosphate reductase, gene proA (AZOSEA24840), UniProt Q5P255, EC 1.2.1.41
  L-glutamate 5-semialdehyde + phosphate + NADP(+) = L-glutamyl 5-phosphate + NADPH + H(+) [RHEA:19541]
  Location: Cytoplasm
  Function: Catalyzes the NADPH-dependent reduction of L-glutamate 5-phosphate into L-glutamate 5-semialdehyde and phosphate. The product spontaneously undergoes cyclization to form 1-pyrroline-5-carboxylate.
  Evidence for the pathway: by sequence model

Pathway: L-proline biosynthesis (amino-acid biosynthesis) in Aromatoleum aromaticum (strain DSM 19018 / LMG 30748 / EbN1) (Azoarcus sp. (strain EbN1)).
